Hypoxic and oxygen homeostasis regulation of HIF-1-alpha
Signed pathway graph from NCI-PID. Organism: Homo sapiens.

- ARD1A activates or gives rise to (+) HIF1A
- FIH (dimer) activates or gives rise to (+) HIF1A
- PHD1-3/OS9 activates or gives rise to (+) HIF1A
- oxygen homeostasis activates or gives rise to (+) HIF1A
- response to hypoxia activates or gives rise to (+) HIF1A
- HIF1A activates or gives rise to (+) HIF1A
- VHL/Elongin B/Elongin C/RBX1/CUL2/HIF1A is a complex of VHL/Elongin B/Elongin C/RBX1/CUL2, HIF1A
- VHL/Elongin B/Elongin C/RBX1/CUL2/HIF1A promotes (+) proteasomal ubiquitin-dependent protein catabolic process (process)
- HIF1A/ARNT is a complex of HIF3A, ARNT, HIF1A
- ARNT/IPAS is a complex of HIF3A, ARNT, HIF1A
- HIF1A/p14ARF is a complex of p14ARF, HIF1A
- HIF1A/p53 is a complex of COPS5, TP53, HIF1A
- HIF1A/JAB1 is a complex of COPS5, TP53, HIF1A
- HIF1A/RACK1/Elongin B/Elongin C is a complex of RACK1/Elongin B/Elongin C, HSP90AA1, HIF1A
- HIF1A/RACK1/Elongin B/Elongin C promotes (+) proteasomal ubiquitin-dependent protein catabolic process (process)
- HIF1A/Hsp90 is a complex of RACK1/Elongin B/Elongin C, HSP90AA1, HIF1A

Genes (13): ARNT, CDKN2A, COPS5, CUL2, HIF1A, HIF3A, HSP90AA1, NAA10, OS9, RACK1, RBX1, TP53, VHL